LAT2: innate immunity interactions
Curated in InnateDB. Organism: Homo sapiens.

- LAT2 physically associates with LYN (physical association). anti bait coimmunoprecipitation, epithelial cell, embryonic kidney cell line, PMID 17993265
- LAT2 physically associates with PLCG1 (physical association). anti bait coimmunoprecipitation, epithelial cell, embryonic kidney cell line, PMID 17993265